Phospholipid metabolism in Pelagibacter ubique (strain HTCC1062)

Class: Lipid metabolism

Member: Phosphate acyltransferase, gene plsX (SAR11_1036), UniProt Q4FLU6, EC 2.3.1.274
  a fatty acyl-[ACP] + phosphate = an acyl phosphate + holo-[ACP] [RHEA:42292]
  Location: Cytoplasm
  Evidence for the pathway: by sequence model
Member: Glycerol-3-phosphate acyltransferase, gene plsY (SAR11_1082), UniProt Q4FLQ2, EC 2.3.1.275
  an acyl phosphate + sn-glycerol 3-phosphate = a 1-acyl-sn-glycero-3-phosphate + phosphate [RHEA:34075]
  Location: Cell inner membrane; Multi-pass membrane protein
  Function: Catalyzes the transfer of an acyl group from acyl-phosphate (acyl-PO(4)) to glycerol-3-phosphate (G3P) to form lysophosphatidic acid (LPA). This enzyme utilizes acyl-phosphate as fatty acyl donor, but not acyl-CoA or acyl-ACP.
  Evidence for the pathway: by sequence model
